BATF: innate immunity interactions
Curated in InnateDB. Organism: Homo sapiens.

- GATA3 physically associates with the BATF gene (physical association; BATF DNA). chromatin immunoprecipitation assay, T-helper 1 cell, peripheral blood, PMID 23232398
- GATA3 physically associates with the BATF gene (physical association; BATF DNA). chromatin immunoprecipitation assay, T-helper 2 cell, peripheral blood, PMID 23232398
- TBX21 (T-bet) physically associates with the BATF gene (physical association; BATF DNA). chromatin immunoprecipitation assay, T-helper 1 cell, peripheral blood, PMID 23232398